mom-2, Protein MOM-2 (Caenorhabditis elegans)

Lipid-related gene in the LIPID MAPS Proteome Database (LMP008277). Gene ID 179217. UniProt Q10459.

Synonyms: CELE_F38E1.7
KEGG pathways: Hedgehog signaling pathway; Wnt signaling pathway
GO function: frizzled binding (ISS); receptor tyrosine kinase binding (IPI)
GO process: Wnt signaling pathway (ISS); asymmetric protein localization involved in cell fate determination (IMP); embryonic morphogenesis (IMP); endodermal cell fate specification (IMP); establishment of cell polarity (IMP); establishment of mitotic spindle orientation (IMP); neuron differentiation (IBA)
GO component: extracellular region (ISS); extracellular space (IBA); proteinaceous extracellular matrix (IEA)
Domains: Wnt; Wnt protein, conserved site